Organism: Homo sapiens
Source: OmniPath curated transcription factor targets

Targets, with the resources that list them (1):
- TTF2 (transcription termination factor 2): KEGG

Transcription factor: TG (thyroglobulin)
